Pathway figure: Cytokine signaling and their major negative regulators
Paper: Negative Regulation of Cytokine Signaling in Immunity. Akihiko Yoshimura, et al. Cold Spring Harb Perspect Biol. 2018 Jul;10(7):a028571. PMC6028070, F1
Text mining of the figure suggests these Homo sapiens genes: TNF, JAK1, TRADD, TRAF2, FADD

Caption: The cytokine signaling and their major negative regulators. There are four types of cytokine receptors: (1) receptors that activate nuclear factor (NF)-κB and mitogen-activated protein (MAP) kinases; (2) receptors that activate the Janus kinase and signal transducers and activators of transcription (JAK-STAT) pathway; (3) transforming growth factor (TGF)-β receptors; and (4) growth factor receptor family. Typical negative regulators are also shown. TNF, Tumor necrosis factor; TNFR, TNF receptor; FGF, fibroblast growth factor; FGFR, FGF receptor; IKK, IκB kinase; SOCS/CIS, suppressor of cytokine signaling/cytokine-inducible Src homology 2 (SH2)-containing protein; Spred, Sprouty-related protein with an EVH1 domain.
